Organism: Homo sapiens

Regulation collected from pathway and interaction resources:
- ADRM1+PSMA1+PSMA2+PSMA3+PSMA4+PSMA5+PSMA6+PSMA7+PSMB1+PSMB2+PSMB3+PSMB4+PSMB5+PSMB6+PSMB7+PSMC1+PSMC2+PSMC3+PSMC4+PSMC5+PSMC6+PSMD1+PSMD11+PSMD12+PSMD13+PSMD14+PSMD2+PSMD3+PSMD4+PSMD6+PSMD7+PSMD8+SEM1 complex inhibits [this complex] [SIGNOR; PMID 15571818]

Target: Q7TFA0+UBA52
Identifier: complex of P62987_Q7TFA0